MNXR116613: RXN-10970.c

Reaction: adenosine 5'-tetraphosphate + H(+) + phosphate = adenosine 5'-pentaphosphate + H2O
Mass and charge balanced.
Compounds:
- adenosine 5'-tetraphosphate (MNXM1906; chebi:58450), C10H12N5O16P4, charge -5, SMILES NC1=NC=NC2=C1N=CN2[C@@H]1O[C@H](COP(=O)([O-])OP(=O)([O-])OP(=O)([O-])OP(=O)([O-])[O-])[C@@H](O)[C@H]1O
- H(+) (MNXM1; mnx:PROTON), H, charge 1, SMILES [H+]
- phosphate (MNXM9; chebi:43474), HO4P, charge -2, SMILES [H]OP(=O)([O-])[O-]
- adenosine 5'-pentaphosphate (MNXM3896; chebi:63813), C10H12N5O19P5, charge -6, SMILES NC1=NC=NC2=C1N=CN2[C@@H]1O[C@H](COP(=O)([O-])OP(=O)([O-])OP(=O)([O-])OP(=O)([O-])OP(=O)([O-])[O-])[C@@H](O)[C@H]1O
- H2O (WATER; mnx:WATER), H2O, charge 0, SMILES [H]O[H]
EC numbers: 3.6.1.14 (adenosine-tetraphosphatase)

The same reaction in each source database:
- MetaCyc RXN-10970: adenosine pentaphosphate + H2O => adenosine tetraphosphate + phosphate + H+
- ModelSEED rxn21269 (RXN-10970.c): H2O + Adenosine 5'-pentaphosphate = Phosphate + H+ + Adenosine tetraphosphate
